Reaction: alpha-D-glucose (MNXM1105027) + H(+) (MNXM1) + 4-nitrophenol (MNXM526) = 4-nitrophenyl beta-D-glucoside (MNXM731468) + H2O (WATER)
Mass and charge balanced.

The same reaction in each source database:
- SABIO-RK: H2O + p-Nitrophenol alpha-D-glucopyranoside = alpha-D-Glucose + p-Nitrophenol
- SABIO-RK: H2O + p-Nitrophenyl-alpha-D-glucoside = alpha-D-Glucose + p-Nitrophenol

Names: oligo-1,6-glucosidase; alpha-D-xyloside xylohydrolase; sulfoquinovosidase; alpha-glucosidase; beta-glucosidase; glucan 1,6-alpha-glucosidase
EC numbers: 3.2.1; 3.2.1.10 (oligo-1,6-glucosidase); 3.2.1.177 (alpha-D-xyloside xylohydrolase); 3.2.1.199 (sulfoquinovosidase); 3.2.1.20 (alpha-glucosidase); 3.2.1.21 (beta-glucosidase); 3.2.1.70 (glucan 1,6-alpha-glucosidase)
Source identifiers: SABIO-RK 6558, SABIO-RK 9868
MetaNetX MNXR132790
